Automatic matches of the figure's words to Caenorhabditis elegans gene names (unchecked): ceh-14, ceh-63, mbr-1

Caption: A model for the potential CEH-14/CEH-63/MBR-1 transcription factor network in DVC. Regulatory interactions occur successively, as represented from early to mid to late time points, as the embryo is elongating. First CEH-14 activates mbr-1. Subsequently ceh-63 is activated by CEH-14 (not necessarily directly) and another unknown pathway (denoted by ?), either being partially sufficient. Finally CEH-14 and CEH-63 activate mbr-1 co-operatively. In the ceh-63 mutant, CEH-63 is not produced and so the activation of mbr-1 is not sustained. In the ceh-14 mutant, there is no initial activation or sustained activation of mbr-1, but CEH-63 can be activated weakly/unreliably by the alternative pathway. Upon ceh-14 RNAi, the early expression of CEH-14 and the initial activation of mbr-1 fail. Although the later expression of CEH-14 remains and is sufficient to activate CEH-63, this is not sufficient to initiate mbr-1 expression.
Paper: A regulatory cascade of three transcription factors in a single specific neuron, DVC, in Caenorhabditis elegans. Huiyun Feng, et al. Gene. 2012 Feb 15;494(1):73-84. PMC3271191, F7
Pathway figure: A model for the potential CEH-14/CEH-63/MBR-1 transcription factor network in DVC
